(4S)-limonene biosynthesis: steps and enzymes across species

Class: Terpene metabolism. Curated in 1 organisms.

Sub-pathway: (4S)-limonene from geranyl diphosphate
Step 1 of 1:
- (-)-limonene synthase TPS1, chloroplastic (EC 4.2.3.16, 4.2.3.121, 4.2.3.122, 4.2.3.20, 4.2.3.15, 4.2.3.113), 1 protein: (2E)-geranyl diphosphate = (4S)-limonene + diphosphate; (2E)-geranyl diphosphate = terpinolene + diphosphate; (2E)-geranyl diphosphate = (1R,5R)-alpha-pinene + diphosphate; (2E)-geranyl diphosphate = (1R,5R)-beta-pinene + diphosphate; (2E)-geranyl diphosphate = beta-myrcene + diphosphate; (2E)-geranyl diphosphate = (4R)-limonene + diphosphate
- (-)-limonene synthase TPS1FN, chloroplastic (EC 4.2.3.16, 4.2.3.121, 4.2.3.-), 1 protein: (2E)-geranyl diphosphate = (4S)-limonene + diphosphate; (2E)-geranyl diphosphate = (1R,5R)-alpha-pinene + diphosphate; (2E)-geranyl diphosphate = sabinene + diphosphate
